RNA polymerase II C-terminal domain phosphatase-like 1/2
KEGG ortholog K18998
Symbol: CPL1_2
EC: 3.1.3.16

[Functional classification]
* KEGG Orthology (KO) > Brite Hierarchies > Protein families: metabolism > Protein phosphatases and associated proteins
* KEGG Orthology (KO) > Brite Hierarchies > Protein families: genetic information processing > Transcription machinery
* Enzymes > 3. Hydrolases > 3.1  Acting on ester bonds > 3.1.3  Phosphoric-monoester hydrolases > 3.1.3.16  protein-serine/threonine phosphatase
* Protein phosphatases and associated proteins > HAD phosphatases > Fcp/Scp phosphatases
* Transcription machinery > Eukaryotic type > RNA polymerase II system > Other transcription-related factors > Others

[Genes in model organisms]
* Arabidopsis thaliana (thale cress): CPL1, CPL2
* Oryza sativa japonica (Japanese rice): 4324753, 4330100, 4336474

[References]
* Koiwa H et al. Arabidopsis C-terminal domain phosphatase-like 1 and 2 are essential Ser-5-specific C-terminal domain phosphatases. Proc Natl Acad Sci U S A 101:14539-44 (2004) doi:10.1073/pnas.0403174101
